Complex: DPP10-KCND2 complex
Species: Homo sapiens
Database: CORUM
Description: This study shows that, similar to DPP6, DPP10 may play a critical part in the assembly of the Kv4 macromolecular complex in the brain and modulate its function.
Synonyms: Kv4.2-DPP10 channel complex
Functions: action potential; monoatomic ion channel activity; plasma membrane; protein targeting; monoatomic cation transport; protein transport; neuronal action potential propagation; neuronal action potential
Cell line: in vitro
Purification: coimmunoprecipitation
Reference: PMID 15454437

Subunits (2):
- DPP10 (dipeptidyl peptidase like 10): Inactive dipeptidyl peptidase 10
- KCND2 (potassium voltage-gated channel subfamily D member 2): A-type voltage-gated potassium channel KCND2
